MNXR122453: reaction in the MetaNetX namespace

Reaction: D-glucose (MNXM1364061) + 2,4-O-digalloyl-1,3,6-tri-O-beta-D-galloylglucose (MNXM9767) = 1-O-galloyl-beta-D-glucose (MNXM726679) + 2-O-digalloyl-1,3,4,6-tetra-O-beta-D-galloylglucose (MNXM8072)
Mass and charge balanced.
Compounds:
- D-glucose (MNXM1364061; chebi:4167), C6H12O6, charge 0, SMILES OC[C@H]1OC(O)[C@H](O)[C@@H](O)[C@@H]1O
- 2,4-O-digalloyl-1,3,6-tri-O-beta-D-galloylglucose (MNXM9767; metacycM:CPD-8956), C55H40O34, charge 0, SMILES O=C(OC[C@H]1O[C@@H](OC(=O)C2=CC(O)=C(O)C(O)=C2)[C@H](OC(=O)C2=CC(O)=C(O)C(OC(=O)C3=CC(O)=C(O)C(O)=C3)=C2)[C@@H](OC(=O)C2=CC(O)=C(O)C(O)=C2)[C@@H]1OC(=O)C1=CC(O)=C(O)C(OC(=O)C2=CC(O)=C(O)C(O)=C2)=C1)C1=CC(O)=C(O)C(O)=C1
- 1-O-galloyl-beta-D-glucose (MNXM726679; chebi:15834), C13H16O10, charge 0, SMILES O=C(O[C@@H]1O[C@H](CO)[C@@H](O)[C@H](O)[C@H]1O)C1=CC(O)=C(O)C(O)=C1
- 2-O-digalloyl-1,3,4,6-tetra-O-beta-D-galloylglucose (MNXM8072; metacycM:CPD-8953), C48H36O30, charge 0, SMILES O=C(OC[C@H]1O[C@@H](OC(=O)C2=CC(O)=C(O)C(O)=C2)[C@H](OC(=O)C2=CC(O)=C(O)C(OC(=O)C3=CC(O)=C(O)C(O)=C3)=C2)[C@@H](OC(=O)C2=CC(O)=C(O)C(O)=C2)[C@@H]1OC(=O)C1=CC(O)=C(O)C(O)=C1)C1=CC(O)=C(O)C(O)=C1
EC numbers: 2.3.1

The same reaction in each source database:
- MetaCyc RXN-8725: 2-O-digalloyl-1,3,4,6-tetra-O-beta-D-galloylglucose + 1-O-galloyl-beta-D-glucose => 2,4-O-digalloyl-1,3,6-tri-O-beta-D-galloylglucose + D-glucopyranose
- ModelSEED rxn44992: beta-Glucogallin + 2-O-digalloyl-1,3,4,6-tetra-O-beta-D-galloylglucose = D-Glucose + 2,4-O-digalloyl-1,3,6-tri-O-beta-D-galloylglucose
